MNXR182448: phenylacetaldoxime hydrolase

Reaction: (Z)-phenylacetaldehyde oxime + H(+) + 2 H2O = 2-phenylacetaldehyde + NH4(+) + H2O2
Mass and charge balanced.
Compounds:
- (Z)-phenylacetaldehyde oxime (MNXM1108059; chebi:50723), C8H9NO, charge 0, SMILES O/N=C\CC1=CC=CC=C1
- H(+) (MNXM1; mnx:PROTON), H, charge 1, SMILES [H+]
- H2O (WATER; mnx:WATER), H2O, charge 0, SMILES [H]O[H]
- 2-phenylacetaldehyde (MNXM473; chebi:16424), C8H8O, charge 0, SMILES O=CCC1=CC=CC=C1
- NH4(+) (MNXM729302; chebi:28938), H4N, charge 1, SMILES [H][N+]([H])([H])[H]
- H2O2 (MNXM732620; chebi:16240), H2O2, charge 0, SMILES [H]OO[H]

The same reaction in each source database:
- ModelSEED rxn37732 (phenylacetaldoxime hydrolase; RXN-13537.c): 2 H2O + H+ + (Z)-Phenylacetaldehyde oxime = NH3 + H2O2 + alpha-Tolualdehyde
